Pathway figure: Molecular signaling pathway involved in autophagy.Notes: Autophagy responses are sensed by AMP-activated kinase (AMPK) and mTOR1
Paper: Autophagy in hepatocellular carcinomas: from pathophysiology to therapeutic response. Srikanta Dash, et al. Hepat Med. 2016;8:9-20. PMC4772942, F2

Caption: Molecular signaling pathway involved in autophagy.Notes: Autophagy responses are sensed by AMP-activated kinase (AMPK) and mTOR1. The phosphorylation of ULK complex can be initiated by AMPK activation due to low ATP:AMP ratio or mTOR inhibition due to nutrient starvation. Activation of ULK complex initiates series of reactions that lead to the engulfment of the cellular constituents in a double-membrane structure called autophagosome. The autophagosome then fuses with lysosome to form autophagolysosome in which the contents are digested by lysosomal enzymes into basic nutrients (sugars, lipids, amino acids, and nucleosides), which are released into the cytoplasm for subsequent use.Abbreviation: HCC, hepatocellular carcinoma.
